A KEGG ortholog group

The ortholog described above: protein FIP1
KEGG ortholog K28978
Symbol: FIP1

## Genes in model organisms
  Arabidopsis thaliana (thale cress): FIP1, AT5G20580
  Oryza sativa japonica (Japanese rice): 4330909
